# MOLDOVAN_QRT-PCR_UP

Organism: Arabidopsis thaliana
Source: PlantGSEA

Up-regulated -QRT-PCR relative expression of experimentally determined or predicted gene targets of selected smRNAs (Table 5 PubmedID:19815687)

Low-oxygen (hypoxia) stress associated with natural phenomena such as waterlogging, results in widespread transcriptome changes and a metabolic switch from aerobic respiration to anaerobic fermentation. High-throughput sequencing of small RNA libraries obtained from hypoxia-treated and control root tissue identified a total of 65 unique microRNA (miRNA) sequences from 46 families, and 14 trans-acting small interfering RNA (tasiRNA) from three families. Hypoxia resulted in changes to the abundance of 46 miRNAs from 19 families, and all three tasiRNA families. Chemical inhibition of mitochondrial respiration caused similar changes in expression in a majority of the hypoxia-responsive small RNAs analysed. Our Data indicate that miRNAs and tasiRNAs play a role in gene regulation and possibly developmental responses to hypoxia, and that a major signal for these responses is likely to be dependent on mitochondrial function

Genes (26):
AT1G69170 MYB33 AP2 SMZ ACT9 AT5G52070 BSK11 SPL3 SNZ AT5G18040 RAV2 SPL11 AT5G18065 MYB104 AT1G64100 AT5G42670 CSD3 AT3G03580 AT4G05360 SPL13A AT4G29770 DUO1 MYB81 MYB101 SPL5
MYB65

Authors: Liming Lai and Xijin Ge
Collection: Literature
